myxochelin aldehyde intermediate (cpd46582) in ModelSEED biochemistry

formula C20H22N2O7, charge 0, mass 402.403; SMILES O=C[C@H](CCCCNC(=O)c1cccc(O)c1O)NC(=O)c1cccc(O)c1O; InChIKey XROVZKDXIQYDRZ-LBPRGKRZSA-N

MetaCyc CPD-25916

Formed in:
- NADPH + H+ + N1,N6-(di-2,3-dihydroxybenzoyl)-L-lysyl-[MxcG non-ribosomal peptide synthase] <=> NADP + myxochelin aldehyde intermediate + a holo-[MxcG non-ribosomal peptide synthase] (rxn58072)
- NADP + Myxochelin A <=> NADPH + H+ + myxochelin aldehyde intermediate (rxn59079)
Consumed in:
- L-Glutamate + myxochelin aldehyde intermediate <=> 2-Oxoglutarate + Myxochelin B (rxn59980)